Pathway: poly(ribitol phosphate) teichoic acid biosynthesis
Organism: Staphylococcus aureus (strain N315)

Class: Cell wall biogenesis

Member: N-acetylglucosaminyldiphosphoundecaprenol N-acetyl-beta-D-mannosaminyltransferase, gene tarA (SA0592), UniProt Q7A714, EC 2.4.1.187
  UDP-N-acetyl-alpha-D-mannosamine + N-acetyl-alpha-D-glucosaminyl-di-trans,octa-cis-undecaprenyl diphosphate = N-acetyl-beta-D-mannosaminyl-(1->4)-N-acetyl-alpha-D-glucosaminyl di-trans,octa-cis-undecaprenyl diphosphate + UDP + H(+) [RHEA:16053]
  Function: Catalyzes the conversion of GlcNAc-PP-undecaprenol into ManNAc-GlcNAc-PP-undecaprenol, the first committed lipid intermediate in the de novo synthesis of teichoic acid.
  Evidence for the pathway: curator inference
Member: Ribitol-5-phosphate cytidylyltransferase 1, gene tarI1 (SA0245), UniProt Q7A7V0, EC 2.7.7.40
  D-ribitol 5-phosphate + CTP + H(+) = CDP-L-ribitol + diphosphate [RHEA:12456]
  Evidence for the pathway: by sequence model
Member: Ribitol-5-phosphate cytidylyltransferase 2, gene tarI2 (SA0241), UniProt P65177, EC 2.7.7.40
  D-ribitol 5-phosphate + CTP + H(+) = CDP-L-ribitol + diphosphate [RHEA:12456]
  Function: Catalyzes the transfer of the cytidylyl group of CTP to D-ribitol 5-phosphate.
  Evidence for the pathway: by sequence model
Member: Poly(ribitol-phosphate) beta-N-acetylglucosaminyltransferase TarP, gene tarP (SA1808), UniProt A0A0H3JNB0, EC 2.4.1.-
  4-O-[(D-ribitylphospho)(n)-di{(2R)-glycerylphospho}]-N-acetyl-beta-D-mannosaminyl-(1->4)-N-acetyl-alpha-D-glucosaminyl di-trans,octa-cis-undecaprenyl diphosphate + n UDP-N-acetyl-alpha-D-glucosamine = 4-O-([3-N-acetyl-beta-D-glucosaminyl-1-D-ribitylphospho](n)-di{[2R]-1-glycerylphospho})-N-acetyl-beta-D-mannosaminyl-(1->4)-N-acetyl-alpha-D-glucosaminyl di-trans,octa-cis-undecaprenyl diphosphate + n UDP + n H(+) [RHEA:58948] PMID:30464342
  Cofactors: Mn(2+)
  Evidence for the pathway: experimental (PMID:30464342)
